IGSF8: pathway-derived functional interactions
Reactome functional interaction network. Organism: Homo sapiens.

IGSF8 is functionally linked, without direction, to [shared input] ITGA4, ITGB1.